PdxR2 - Nocardiaceae
Nocardiaceae, RegPrecise 3

Biological process: Pyridoxine/pyridoxal homeostasis
Effector: Pyridoxal-5-phosphate
Regulator family: GntR/MocR
Regulator type: Transcription factor
Genomes: Rhodococcus sp. RHA1 (1 genes); Rhodococcus erythropolis PR4 (1 genes); Nocardia farcinica IFM 10152 (1 genes); Rhodococcus opacus B4 (1 genes)
Most common sites: ACTGGTCTGT-(13)-TGTGGATCTG-(4)-ATGATCCACA, AGTGGCCTAT-(14)-ATTGGACCAT-(4)-TGAAGCCACT, ATTGGCCTGT-(14)-ATTGGCCCTT-(3)-TCATGCCACT, ACTGGTCTGC-(13)-TGTGGATCTG-(4)-CCGAACCACA

Regulated gene orthologs, most conserved first:
- pdxO (Pyridoxamine 5'-phosphate oxidase-related, FMN-binding): 4 of 4 genomes (RHA1_ro01234, RER_58490, nfa50150, ROP_09560)
